Immuno-metabolism of M1 macrophjages in leishmaniasis (BioModels MODEL2305300001)

Publication: PMID 37799190

The M1 polarization is important for the control of infection by Leishmania spp. They are characterized by the impaired Tricarboxylic Cycle (TCA cycle), production of pro inflammatory cytokines such as Interleukin-12 (IL-12), Interferon gamma (IFNℽ) etc., and by generation of Reactive oxygen species (ROS) and Nitric oxide (NO) that help in efficient parasite killing.

Compartments: default (size 1); cytoplasm (size 1); Nucleus (size 1); Plasma membrane (size 1); Mitochondria (size 1)

Species
- LPG [Plasma membrane]: symbol s1; protein; initial 10000
- TLR2/6 [Plasma membrane]: symbol s2; protein; initial 10000
- TLR2/6-LPG complex [Plasma membrane]: symbol s4; protein; initial 0
- MyD88 [cytoplasm]: symbol s6; protein; initial 0
- kinase [cytoplasm]: symbol s12; protein; initial 1000
- ATP [cytoplasm]: symbol s26; simple molecule; initial 4000
- ADP [cytoplasm]: symbol s27; simple molecule; initial 0
- IRAK1/4 (phosphorylated) [cytoplasm]: symbol s7; protein; initial 0
- NF-kB complex [cytoplasm]: symbol s54; complex; initial 0
- NF-kB [Nucleus]: symbol s58; protein; initial 0
- IRF1 [Nucleus]: symbol s61; protein; initial 1000
- c-Rel [Nucleus]: symbol s62; protein; initial 1000
- IL12R [Plasma membrane]: symbol s63; protein; initial 10000
- IL12 [cytoplasm]: symbol s64; protein; initial 0
- NFAT5 [Nucleus]: symbol s71; protein; initial 10000
- JAK2/TYK2 (phosphorylated) [cytoplasm]: symbol s69; protein; initial 0
- STAT4 (phosphorylated) [cytoplasm]: symbol s79; protein; initial 0
- STAT4 (phosphorylated) [cytoplasm]: symbol s87; protein; initial 0
- L-Arginine [cytoplasm]: symbol s89; simple molecule; initial 5000
- NO [cytoplasm]: symbol s90; simple molecule; initial 0
- NADPH [cytoplasm]: symbol s91; simple molecule; initial 1000
- NADP+ [cytoplasm]: symbol s93; simple molecule; initial 0
- O2 [cytoplasm]: symbol s94; simple molecule; initial 5000
- CITRULLINE [cytoplasm]: symbol s95; simple molecule; initial 0
- IL12B [Nucleus]: symbol s60; gene; initial 0
- Argininosuccinate [cytoplasm]: symbol s115; simple molecule; initial 0
- Argininosuccinate synthase [cytoplasm]: symbol s116; protein; initial 1000
- Argininosuccinate lyase [cytoplasm]: symbol s117; protein; initial 1000
- Fumarate [cytoplasm]: symbol s118; simple molecule; initial 0
- Aspartate [cytoplasm]: symbol s119; simple molecule; initial 5000
- AMP [cytoplasm]: symbol s121; simple molecule; initial 0
- Acetyl CoA [Mitochondria]: symbol s138; simple molecule; initial 0
- Oxaloacetate [Mitochondria]: symbol s139; simple molecule; initial 10000
- Citric acid [Mitochondria]: symbol s140; simple molecule; initial 0
- Citrate synthase [Mitochondria]: symbol s141; protein; initial 1000
- cis-Aconitate [Mitochondria]: symbol s142; simple molecule; initial 0
- Aconitase [Mitochondria]: symbol s143; protein; initial 1000
- Pyruvate [cytoplasm]: symbol s144; simple molecule; initial 10000
- Pyruvate dehydrogenase [cytoplasm]: symbol s145; protein; initial 0
- D-Isocitrate [Mitochondria]: symbol s146; simple molecule; initial 0
- CoA [Mitochondria]: symbol s147; simple molecule; initial 0
- H2O [Mitochondria]: symbol s148; simple molecule; initial 0
- a-ketoglutarate  [Mitochondria]: symbol s149; simple molecule; initial 0
- Isocitrate dehydrogenase [Mitochondria]: symbol s150; protein; initial 1000
- NAD+ [Mitochondria]: symbol s152; simple molecule; initial 2000
- CO2 [Mitochondria]: symbol s154; simple molecule; initial 100; fixed
- Succinyl-CoA [Mitochondria]: symbol s155; simple molecule; initial 0
- a-ketoglutarate dehydrogenase [Mitochondria]: symbol s156; protein; initial 1000
- Succinate [Mitochondria]: symbol s157; simple molecule; initial 0
- Succinyl-CoA synthetase [Mitochondria]: symbol s158; protein; initial 1000
- GTP [Mitochondria]: symbol s160; simple molecule; initial 1000
- GDP [Mitochondria]: symbol s161; simple molecule; initial 1000
- ATP [Mitochondria]: symbol s169; simple molecule; initial 1000
- ADP [Mitochondria]: symbol s170; simple molecule; initial 0
- Aspartate [Mitochondria]: symbol s171; simple molecule; initial 0
- Aspartate transaminase [Mitochondria]: symbol s172; protein; initial 1000
- Glutamate [Mitochondria]: symbol s173; simple molecule; initial 1000
- a-ketoglutarate [Mitochondria]: symbol s174; simple molecule; initial 0
- Tryptophan [cytoplasm]: symbol s175; simple molecule; initial 10000
- tryptophan 2,3-dioxygenase [cytoplasm]: symbol s177; protein; initial 1000
- Formylkynurenine [cytoplasm]: symbol s176; simple molecule; initial 0
- Kynurenine [cytoplasm]: symbol s178; simple molecule; initial 0
- Quinolinic acid [cytoplasm]: symbol s179; simple molecule; initial 0
- Kynurenine formamidase [cytoplasm]: symbol s180; protein; initial 1000
- NAD+ [cytoplasm]: symbol s181; simple molecule; initial 0
- QPRT  [cytoplasm]: symbol s182; protein; initial 1000
- Enzymes [cytoplasm]: symbol s183; protein; initial 2000
- Succinate dehydrogenase [Mitochondria]: symbol s189; protein; initial 5000
- ROS [cytoplasm]: symbol s193; simple molecule; initial 0
-             Electron Transport Chain [Mitochondria]: symbol s194; complex; initial 0
- IL10 [Nucleus]: symbol s196; gene; initial 0
- AP-1 [Nucleus]: symbol s197; protein; initial 1000
- IL12 (mRNA) [Nucleus]: symbol s59; rna; initial 0
- TRAF6 complex (phosphorylated, ubiquitinated) [cytoplasm]: symbol s49; protein; initial 0
- IKK complex [cytoplasm]: symbol s200; complex; initial 0
- IFN-g [Nucleus]: symbol s201; gene; initial 0
- STAT4 (phosphorylated) [Nucleus]: symbol s202; protein; initial 0
- T-bet [Nucleus]: symbol s203; protein; initial 1000
- IFN-g(mRNA) [Nucleus]: symbol s204; rna; initial 0
- IFN-g [cytoplasm]: symbol s205; protein; initial 0
- IFN-g [Plasma membrane]: symbol s206; protein; initial 8500
- IFN-gR [Plasma membrane]: symbol s207; protein; initial 10000
- JAK1/JAK2 (phosphorylated) [cytoplasm]: symbol s209; protein; initial 0
- STAT1 (phosphorylated) [cytoplasm]: symbol s210; protein; initial 0
- STAT1 (phosphorylated) [cytoplasm]: symbol s211; protein; initial 0
- STAT1 (phosphorylated) [Nucleus]: symbol s212; protein; initial 0
- IL12 [Plasma membrane]: symbol s68; protein; initial 6000
- IL12 - IL12R complex [Plasma membrane]: symbol s213; protein; initial 0
- IFN-g - IFN-gR complex [Plasma membrane]: symbol s214; protein; initial 0
- NOS2 [Nucleus]: symbol s78; gene; initial 0
- iNOS [cytoplasm]: symbol s88; protein; initial 0
- GSK-3b [cytoplasm]: symbol s195; simple molecule; initial 0
- IL 10(mRNA) [Nucleus]: symbol s215; rna; initial 0
- IL 10 [cytoplasm]: symbol s216; protein; initial 0
- NADH [Mitochondria]: symbol s153; simple molecule; initial 0

Reactions
1. re4 (heterodimer association): LPG [Plasma membrane] + TLR2/6 [Plasma membrane] => TLR2/6-LPG complex [Plasma membrane]
   rate = 10000 * 10000 * k76
   with k1 = 1.05 substance, k2 = 0.1 substance, k3 = 1e-05 substance, k4 = 1e-06 substance, k5 = 1e-06 substance, k6 = 1e-06 substance, k7 = 0.001 substance, k8 = 1e-06 substance, k9 = 1e-06 substance, k10 = 1e-06 substance, k11 = 1e-06 substance, k12 = 0.05 substance, k13 = 0.0001 substance, k14 = 0.0005 substance, k15 = 0.001 substance, k16 = 0.0002 substance, k17 = 0.0001 substance, k18 = 0.001 substance, k19 = 1e-05 substance, k20 = 1e-05 substance, k21 = 1e-05 substance, k22 = 1e-06 substance, k23 = 2e-05 substance, k24 = 9e-05 substance, k25 = 1e-06 substance, k26 = 1e-05 substance, k27 = 0.0001 substance, k28 = 0.0009 substance, k29 = 1e-05 substance, k30 = 0.0099 substance, k31 = 0.00099 substance, k32 = 0.0001 substance, k33 = 1e-05 substance, v1 = 1000 substance, k34 = 1.1e-05 substance, k35 = 1e-05 substance, k36 = 1e-05 substance, k37 = 1.01e-05 substance, k38 = 1.001e-05 substance, k39 = 1.0001e-05 substance, k40 = 1.1e-05 substance, k41 = 1.09e-05 substance, k42 = 1.00001e-05 substance, k43 = 1e-05 substance, k44 = 9e-06 substance, k45 = 9e-05 substance, k46 = 1.01e-05 substance, k47 = 1.009e-05 substance, k48 = 1.0009e-05 substance, k49 = 1.05e-05 substance, k50 = 1e-05 substance, k51 = 1.0001e-05 substance, k52 = 1.009e-05 substance, k53 = 1.0011e-05 substance, k54 = 1.011e-05 substance, k55 = 1.1001e-05 substance, k56 = 1.1e-05 substance, k57 = 9e-06 substance, k58 = 9.9e-06 substance, k59 = 1e-06 substance, k60 = 9e-07 substance, k61 = 9.99e-05 substance, k62 = 9.9e-06 substance, k63 = 9.99e-06 substance, k64 = 9.99e-06 substance, k65 = 1e-06 substance, k66 = 9.999e-06 substance, k67 = 9.9999e-06 substance, k68 = 9.99e-06 substance, k69 = 9.99e-06 substance, k70 = 9.9e-07 substance, k71 = 9.99e-07 substance, k72 = 4.995e-06 substance, k73 = 4.995e-06 substance, k74 = 0.0004995 substance, k75 = 4.995e-07 substance, k76 = 4.995e-06 substance
2. re6: TLR2/6-LPG complex [Plasma membrane] => MyD88 [cytoplasm]
   rate = 9000 * k17
   with k1 = 9e-06 substance, k2 = 9.99e-06 substance, k3 = 0.1 substance, k4 = 9e-05 substance, k5 = 0.0009 substance, k6 = 0.009 substance, k7 = 0.9 substance, k8 = 0.0099 substance, k9 = 0.00999 substance, k10 = 0.00999 substance, k11 = 0.00099 substance, k12 = 0.09 substance, k13 = 0.00999 substance, k14 = 0.009 substance, k15 = 0.00999 substance, k16 = 0.009999 substance, k17 = 0.04999 substance
3. re9: MyD88 [cytoplasm] => IRAK1/4 (phosphorylated) [cytoplasm]
   catalyst: kinase [cytoplasm]
   rate = v29 * 8300 / (k30 + 8300)
   with k1 = 0.0099 substance, v1 = 1 substance, k2 = 0.00999 substance, v2 = 2 substance, k3 = 0.00999 substance, v3 = 0.25 substance, k4 = 1 substance, v4 = 2 substance, k5 = 2.5 substance, v5 = 10 substance, k6 = 5 substance, v6 = 3 substance, k7 = 0.0099 substance, v7 = 5 substance, k8 = 0.0055 substance, v8 = 5 substance, k9 = 0.0099 substance, v9 = 10 substance, k10 = 0.0099 substance, v10 = 5 substance, k11 = 0.1 substance, v11 = 5 substance, k12 = 1 substance, v12 = 4 substance, k13 = 1 substance, v13 = 6 substance, k14 = 1 substance, v14 = 6 substance, k15 = 0.01 substance, v15 = 8 substance, k16 = 1 substance, v16 = 8 substance, k17 = 0.00999 substance, v17 = 1 substance, k18 = 1.5 substance, v18 = 6 substance, k19 = 1 substance, v19 = 9 substance, k20 = 2 substance, v20 = 8 substance, k21 = 10 substance, v21 = 10 substance, k22 = 0.0099 substance, v22 = 100 substance, k23 = 0.00999 substance, v23 = 100 substance, k24 = 0.009 substance, v24 = 10 substance, k25 = 9e-06 substance, v25 = 100 substance, k26 = 9e-06 substance, v26 = 80 substance, k27 = 0.0008 substance, v27 = 80 substance, k28 = 8.8e-05 substance, v28 = 80 substance, k29 = 8e-05 substance, v29 = 400 substance, k30 = 0.0002495 substance
4. re19: ATP [cytoplasm] => ADP [cytoplasm]
   rate = 600 * k3
   with k1 = 0.0099 substance, k2 = 0.00999 substance, k3 = 0.04999 substance
5. re20: IRAK1/4 (phosphorylated) [cytoplasm] => TRAF6 complex (phosphorylated, ubiquitinated) [cytoplasm]
   catalyst: kinase [cytoplasm]
   rate = v5 * 7400 / (k5 + 7400)
   with v1 = 5 substance, k1 = 1 substance, v2 = 6 substance, k2 = 1 substance, v3 = 80 substance, k3 = 8e-05 substance, v4 = 390 substance, k4 = 0.0002495 substance, v5 = 400 substance, k5 = 0.0002495 substance
6. re21: ATP [cytoplasm] => ADP [cytoplasm]
   rate = 600 * k2
   with k1 = 0.0099 substance, k2 = 0.04999 substance
7. re24: TRAF6 complex (phosphorylated, ubiquitinated) [cytoplasm] => IKK complex [cytoplasm]
   rate = 7400 * k5
   with v1 = 6 substance, k1 = 1 substance, v2 = 80 substance, k2 = 8e-05 substance, v3 = 400 substance, k3 = 0.0002495 substance, k4 = 0.0999 substance, k5 = 0.04999 substance
8. re25: ATP [cytoplasm] => ADP [cytoplasm]
   rate = 600 * k2
   with k1 = 0.0099 substance, k2 = 0.04999 substance
9. re26: IKK complex [cytoplasm] => NF-kB complex [cytoplasm]
   rate = 7400 * k13
   with v1 = 6 substance, k1 = 1 substance, v2 = 6 substance, k2 = 1 substance, v3 = 6 substance, k3 = 1 substance, v4 = 5 substance, k4 = 0.1 substance, v5 = 6 substance, k5 = 5 substance, v6 = 6 substance, k6 = 1 substance, v7 = 5 substance, k7 = 2 substance, v8 = 6 substance, k8 = 1 substance, v9 = 6 substance, k9 = 1 substance, v10 = 80 substance, k10 = 8e-05 substance, v11 = 400 substance, k11 = 0.0002495 substance, k12 = 0.0999 substance, k13 = 0.04999 substance
10. re28: ATP [cytoplasm] => ADP [cytoplasm]
   rate = 600 * k2
   with k1 = 0.0099 substance, k2 = 0.04999 substance
11. re29: NF-kB complex [cytoplasm] => NF-kB [Nucleus]
   rate = 7400 * k11
   with k1 = 0.0099 substance, k2 = 9.9e-05 substance, k3 = 0.0099 substance, k4 = 0.0001 substance, k5 = 0.00099 substance, k6 = 0.1 substance, k7 = 8e-05 substance, k8 = 0.008 substance, k9 = 0.0099 substance, k10 = 0.04999 substance, k11 = 0.04999 substance
12. re32 (translation): IL12 (mRNA) [Nucleus] => IL12 [cytoplasm]
   rate = 8000 * k6
   with k1 = 0.00999 substance, k2 = 0.00999 substance, k3 = 0.009999 substance, k4 = 0.00999 substance, k5 = 0.04999 substance, k6 = 0.04999 substance
13. re33: IL12 [cytoplasm] => IL12 [Plasma membrane]
   rate = 5000 * k3
   with k1 = 0.00999 substance, k2 = 0.00999 substance, k3 = 0.04999 substance
14. re52: JAK2/TYK2 (phosphorylated) [cytoplasm] => STAT4 (phosphorylated) [cytoplasm] (s79)
   rate = 7000 * k18
   with v1 = 100 substance, k1 = 8e-05 substance, v2 = 80 substance, k2 = 9e-05 substance, k3 = 0.00999 substance, k4 = 0.00999 substance, k5 = 9e-05 substance, k6 = 0.00999 substance, v3 = 80 substance, k7 = 9e-05 substance, v4 = 80 substance, k8 = 9e-05 substance, v5 = 90 substance, k9 = 9e-05 substance, v6 = 90 substance, k10 = 8e-05 substance, v7 = 90 substance, k11 = 9e-05 substance, v8 = 90 substance, k12 = 9e-05 substance, v9 = 80 substance, k13 = 9e-05 substance, v10 = 100 substance, k14 = 9e-05 substance, v11 = 90 substance, k15 = 8e-05 substance, v12 = 80 substance, k16 = 8e-05 substance, v13 = 90 substance, k17 = 7e-05 substance, k18 = 0.04999 substance
15. re53: 2 STAT4 (phosphorylated) [cytoplasm] (s79) => STAT4 (phosphorylated) [cytoplasm] (s87)
   rate = 2500 * k27
   with k1 = 0.00999 substance, k2 = 8e-05 substance, k3 = 0.001 substance, k4 = 0.1 substance, k5 = 0.00999 substance, k6 = 0.00099 substance, k7 = 0.000999 substance, k8 = 0.00999 substance, k9 = 9.09e-05 substance, k10 = 0.098 substance, k11 = 9.99e-06 substance, k12 = 0.000999 substance, k13 = 0.00111 substance, k14 = 0.00555 substance, k15 = 9.99e-05 substance, k16 = 8.8e-05 substance, k17 = 0.001 substance, k18 = 0.00999 substance, k19 = 0.00999 substance, k20 = 0.00999 substance, k21 = 0.00999 substance, k22 = 0.00999 substance, k23 = 0.00999 substance, k24 = 0.04999 substance, k25 = 0.04999 substance, k26 = 0.04999 substance, k27 = 0.04999 substance
16. re56: NOS2 [Nucleus] => iNOS [cytoplasm]
   rate = 1000 * k4
   with k1 = 0.00999 substance, k2 = 0.00999 substance, k3 = 0.00999 substance, k4 = 0.04999 substance
17. re57: ATP [cytoplasm] => ADP [cytoplasm]
   rate = 600 * k2
   with k1 = 0.00999 substance, k2 = 0.04999 substance
18. re59: L-Arginine [cytoplasm] => NO [cytoplasm]
   catalyst: iNOS [cytoplasm]
   rate = v10 * 7000 / (k10 + 7000)
   with v1 = 100 substance, k1 = 8e-05 substance, v2 = 10 substance, k2 = 8e-05 substance, v3 = 80 substance, k3 = 8e-05 substance, v4 = 500 substance, k4 = 0.0002495 substance, v5 = 1000 substance, k5 = 0.0002495 substance, v6 = 550 substance, k6 = 0.0002495 substance, v7 = 800 substance, k7 = 0.0002495 substance, v8 = 550 substance, k8 = 0.0002495 substance, v9 = 450 substance, k9 = 0.0002495 substance, v10 = 350 substance, k10 = 0.0002495 substance
19. re62: NADPH [cytoplasm] => NADP+ [cytoplasm]
   rate = 1000 * k3
   with k1 = 0.00999 substance, k2 = 0.00999 substance, k3 = 0.04999 substance
20. re63: O2 [cytoplasm] => CITRULLINE [cytoplasm]
   rate = 4000 * k3
   with k1 = 0.00999 substance, k2 = 0.04999 substance, k3 = 0.04999 substance
21. re70 (heterodimer association): Aspartate [cytoplasm] + CITRULLINE [cytoplasm] => Argininosuccinate [cytoplasm]
   catalyst: Argininosuccinate synthase [cytoplasm]
   rate = v3 * 3000 / (k3 + 3000)
   with v1 = 90 substance, k1 = 9e-05 substance, v2 = 490 substance, k2 = 0.0002495 substance, v3 = 150 substance, k3 = 0.0002495 substance
22. re71 (dissociation): Argininosuccinate [cytoplasm] => Fumarate [cytoplasm] + L-Arginine [cytoplasm]
   catalyst: Argininosuccinate lyase [cytoplasm]
   rate = v6 * 2000 / (k6 + 2000)
   with v1 = 90 substance, k1 = 9e-05 substance, v2 = 90 substance, k2 = 9e-05 substance, v3 = 50 substance, k3 = 9e-05 substance, v4 = 225 substance, k4 = 0.0002495 substance, v5 = 400 substance, k5 = 0.0002495 substance, v6 = 100 substance, k6 = 0.0002495 substance
23. re72: ATP [cytoplasm] => AMP [cytoplasm]
   rate = 600 * k3
   with k1 = 0.00999 substance, k2 = 0.04999 substance, k3 = 0.04999 substance
24. re73 (heterodimer association): Acetyl CoA [Mitochondria] + Oxaloacetate [Mitochondria] => Citric acid [Mitochondria] + CoA [Mitochondria]
   catalyst: Citrate synthase [Mitochondria]
   rate = v12 * 9000 / (k12 + 9000)
   with v1 = 80 substance, k1 = 9e-05 substance, v2 = 90 substance, k2 = 9e-05 substance, v3 = 80 substance, k3 = 8e-05 substance, v4 = 100 substance, k4 = 0.00999 substance, v5 = 99 substance, k5 = 9e-05 substance, v6 = 90 substance, k6 = 9e-05 substance, v7 = 60 substance, k7 = 9e-05 substance, v8 = 10 substance, k8 = 9e-05 substance, v9 = 90 substance, k9 = 9e-05 substance, v10 = 90 substance, k10 = 9e-05 substance, v11 = 90 substance, k11 = 9e-05 substance, v12 = 450 substance, k12 = 0.0002495 substance
25. re74: Citric acid [Mitochondria] => cis-Aconitate [Mitochondria] + H2O [Mitochondria]
   catalyst: Aconitase [Mitochondria]
   rate = v11 * 8000 / (k11 + 8000)
   with v1 = 80 substance, k1 = 9e-05 substance, v2 = 90 substance, k2 = 9e-05 substance, v3 = 10 substance, k3 = 9e-05 substance, v4 = 90 substance, k4 = 9e-05 substance, v5 = 90 substance, k5 = 9e-05 substance, v6 = 80 substance, k6 = 8e-05 substance, v7 = 80 substance, k7 = 0.00999 substance, v8 = 80 substance, k8 = 8e-05 substance, v9 = 80 substance, k9 = 9e-05 substance, v10 = 450 substance, k10 = 0.0002495 substance, v11 = 400 substance, k11 = 0.0002495 substance
26. re75: Pyruvate [cytoplasm] => Acetyl CoA [Mitochondria]
   catalyst: Pyruvate dehydrogenase [cytoplasm]
   rate = v6 * 10000 / (k6 + 10000)
   with v1 = 80 substance, k1 = 9e-05 substance, v2 = 90 substance, k2 = 9e-05 substance, v3 = 90 substance, k3 = 0.0009 substance, v4 = 90 substance, k4 = 9e-05 substance, v5 = 90 substance, k5 = 9e-05 substance, v6 = 500 substance, k6 = 0.0002495 substance
27. re76: cis-Aconitate [Mitochondria] + H2O [Mitochondria] => D-Isocitrate [Mitochondria]
   catalyst: Aconitase [Mitochondria]
   rate = v4 * 8000 / (k4 + 8000)
   with v1 = 90 substance, k1 = 9e-05 substance, v2 = 90 substance, k2 = 9e-05 substance, v3 = 80 substance, k3 = 8e-05 substance, v4 = 400 substance, k4 = 0.0002495 substance
28. re77: NAD+ [Mitochondria] => NADH [Mitochondria]
   rate = 1000 * k2
   with k1 = 0.00999 substance, k2 = 0.04999 substance
29. re78: D-Isocitrate [Mitochondria] => a-ketoglutarate  [Mitochondria] + CO2 [Mitochondria]
   catalyst: Isocitrate dehydrogenase [Mitochondria]
   rate = v10 * 7000 / (k10 + 7000)
   with v1 = 90 substance, k1 = 9e-05 substance, v2 = 10 substance, k2 = 9e-05 substance, v3 = 90 substance, k3 = 9e-05 substance, v4 = 90 substance, k4 = 9e-05 substance, v5 = 10 substance, k5 = 9e-05 substance, v6 = 90 substance, k6 = 9e-05 substance, v7 = 10 substance, k7 = 9e-05 substance, v8 = 90 substance, k8 = 9e-05 substance, v9 = 80 substance, k9 = 9e-05 substance, v10 = 320 substance, k10 = 0.0002495 substance
30. re79: a-ketoglutarate  [Mitochondria] + CoA [Mitochondria] => Succinyl-CoA [Mitochondria] + CO2 [Mitochondria]
   catalyst: a-ketoglutarate dehydrogenase [Mitochondria]
   rate = v4 * 6000 / (k4 + 6000)
   with v1 = 90 substance, k1 = 9e-05 substance, v2 = 90 substance, k2 = 9e-05 substance, v3 = 80 substance, k3 = 9e-05 substance, v4 = 300 substance, k4 = 0.0002495 substance
31. re80: NAD+ [Mitochondria] => NADH [Mitochondria]
   rate = 1000 * k2
   with k1 = 0.0099 substance, k2 = 0.04999 substance
32. re81: Succinyl-CoA [Mitochondria] => Succinate [Mitochondria]
   catalyst: Succinyl-CoA synthetase [Mitochondria]
   rate = v6 * 5000 / (k6 + 5000)
   with v1 = 80 substance, k1 = 9e-05 substance, v2 = 80 substance, k2 = 8e-05 substance, v3 = 80 substance, k3 = 9e-05 substance, v4 = 80 substance, k4 = 9e-05 substance, v5 = 50 substance, k5 = 9e-05 substance, v6 = 250 substance, k6 = 0.0002495 substance
33. re85: GDP [Mitochondria] <=> GTP [Mitochondria]
   rate = 1000 * k3
   with k1 = 0.00999 substance, k2 = 0.00999 substance, k3 = 0.04999 substance
34. re87: ATP [Mitochondria] => ADP [Mitochondria]
   rate = 1000 * k2
   with k1 = 0.00999 substance, k2 = 0.04999 substance
35. re88: Oxaloacetate [Mitochondria] => Aspartate [Mitochondria]
   catalyst: Aspartate transaminase [Mitochondria]
   rate = v3 * 1000 / (k3 + 1000)
   with v1 = 60 substance, k1 = 9e-05 substance, v2 = 10 substance, k2 = 9e-05 substance, v3 = 50 substance, k3 = 0.0002495 substance
36. re89: Glutamate [Mitochondria] => a-ketoglutarate [Mitochondria]
   rate = 800 * k4
   with k1 = 0.00999 substance, k2 = 0.00999 substance, k3 = 0.00999 substance, k4 = 0.04999 substance
37. re90: Aspartate [Mitochondria] => Aspartate [cytoplasm]
   rate = 800 * k2
   with k1 = 0.00999 substance, k2 = 0.04999 substance
38. re91: Tryptophan [cytoplasm] => Formylkynurenine [cytoplasm]
   catalyst: tryptophan 2,3-dioxygenase [cytoplasm]
   rate = v2 * 10000 / (k2 + 10000)
   with v1 = 90 substance, k1 = 9e-05 substance, v2 = 500 substance, k2 = 0.0002495 substance
39. re92: Formylkynurenine [cytoplasm] => Kynurenine [cytoplasm]
   catalyst: Kynurenine formamidase [cytoplasm]
   rate = v2 * 9000 / (k2 + 9000)
   with v1 = 90 substance, k1 = 9e-05 substance, v2 = 450 substance, k2 = 0.0002495 substance
40. re93: Kynurenine [cytoplasm] => Quinolinic acid [cytoplasm]
   catalyst: Enzymes [cytoplasm]
   rate = v3 * 8000 / (k3 + 8000)
   with v1 = 80 substance, k1 = 9e-05 substance, v2 = 350 substance, k2 = 0.0002495 substance, v3 = 400 substance, k3 = 0.0002495 substance
41. re94: Quinolinic acid [cytoplasm] => NAD+ [cytoplasm]
   catalyst: QPRT  [cytoplasm]
   rate = v2 * 7000 / (k2 + 7000)
   with v1 = 80 substance, k1 = 9e-05 substance, v2 = 400 substance, k2 = 0.0002495 substance
42. re96: Succinate dehydrogenase [Mitochondria] =>             Electron Transport Chain [Mitochondria]
   rate = 5000 * k2
   with k1 = 0.0099 substance, k2 = 0.04999 substance
43. re97: NAD+ [cytoplasm] =>             Electron Transport Chain [Mitochondria]
   rate = v4 * 6000 / (k5 + 6000)
   with k1 = 0.00999 substance, v1 = 300 substance, k2 = 0.0002495 substance, v2 = 350 substance, k3 = 0.0002495 substance, v3 = 450 substance, k4 = 0.0002495 substance, v4 = 400 substance, k5 = 0.0002495 substance
44. re98:             Electron Transport Chain [Mitochondria] => ROS [cytoplasm]
   rate = 5000 * k3
   with k1 = 0.00999 substance, k2 = 0.04999 substance, k3 = 0.04999 substance
45. re99:             Electron Transport Chain [Mitochondria] => ROS [cytoplasm]
   rate = 6000 * k3
   with k1 = 0.00999 substance, k2 = 0.04999 substance, k3 = 0.04999 substance
46. re100: L-Arginine [cytoplasm] => L-Arginine [cytoplasm]
   rate = 1500 * k3
   with k1 = 0.00999 substance, k2 = 0.04999 substance, k3 = 0.04999 substance
47. re101: ROS [cytoplasm] => GSK-3b [cytoplasm]
   rate = 4000 * k2
   with k1 = 0.00999 substance, k2 = 0.04999 substance
48. re106: STAT4 (phosphorylated) [cytoplasm] (s87) => STAT4 (phosphorylated) [Nucleus]
   rate = 2500 * k4
   with k1 = 0.00999 substance, k2 = 0.00999 substance, k3 = 0.04999 substance, k4 = 0.04999 substance
49. re108 (translation): IFN-g(mRNA) [Nucleus] => IFN-g [cytoplasm]
   rate = 1600 * k3
   with k1 = 0.00999 substance, k2 = 0.00999 substance, k3 = 0.04999 substance
50. re109: IFN-g [cytoplasm] => IFN-g [Plasma membrane]
   rate = 1600 * k5
   with k1 = 0.00999 substance, k2 = 0.04999 substance, k3 = 0.04999 substance, k4 = 0.04999 substance, k5 = 0.04999 substance
51. re112: 2 STAT1 (phosphorylated) [cytoplasm] (s210) => STAT1 (phosphorylated) [cytoplasm] (s211)
   rate = 4000 * k8
   with k1 = 0.00999 substance, k2 = 0.00999 substance, k3 = 0.00999 substance, k4 = 0.00999 substance, k5 = 0.00999 substance, k6 = 0.04999 substance, k7 = 0.04999 substance, k8 = 0.04999 substance
52. re114: STAT1 (phosphorylated) [cytoplasm] (s211) => STAT1 (phosphorylated) [Nucleus]
   rate = 2000 * k5
   with k1 = 0.00999 substance, k2 = 0.00999 substance, k3 = 0.00999 substance, k4 = 0.00999 substance, k5 = 0.04999 substance
53. re116: JAK1/JAK2 (phosphorylated) [cytoplasm] => STAT1 (phosphorylated) [cytoplasm] (s210)
   rate = 8000 * k5
   with k1 = 0.00999 substance, k2 = 0.00999 substance, k3 = 0.00999 substance, k4 = 0.04999 substance, k5 = 0.04999 substance
54. re117: STAT1 (phosphorylated) [Nucleus] => NOS2 [Nucleus]
   rate = 1000 * k4
   with k1 = 0.00999 substance, k2 = 0.00999 substance, k3 = 0.00999 substance, k4 = 0.04999 substance
55. re119: STAT1 (phosphorylated) [Nucleus] => IL12B [Nucleus]
   rate = 1000 * k2
   with k1 = 0.00999 substance, k2 = 0.04999 substance
56. re120: NF-kB [Nucleus] => IL12B [Nucleus]
   rate = 6500 * k1
   with k1 = 0.04999 substance
57. re121 (transcription): IL12B [Nucleus] => IL12 (mRNA) [Nucleus]
   rate = 10000 * k2
   with k1 = 0.04999 substance, k2 = 0.04999 substance
58. re122: STAT4 (phosphorylated) [Nucleus] => IFN-g [Nucleus]
   rate = 2000 * k4
   with k1 = 0.04999 substance, k2 = 0.04999 substance, k3 = 0.04999 substance, k4 = 0.04999 substance
59. re123 (transcription): IFN-g [Nucleus] => IFN-g(mRNA) [Nucleus]
   rate = 1800 * k3
   with k1 = 0.04999 substance, k2 = 0.04999 substance, k3 = 0.04999 substance
60. re124 (heterodimer association): IL12 [Plasma membrane] + IL12R [Plasma membrane] => IL12 - IL12R complex [Plasma membrane]
   rate = 10000 * 10000 * k2
   with k1 = 0.04999 substance, k2 = 4.995e-06 substance
61. re125: IL12 - IL12R complex [Plasma membrane] => JAK2/TYK2 (phosphorylated) [cytoplasm]
   rate = 9000 * k1
   with k1 = 0.04999 substance
62. re126 (heterodimer association): IFN-g [Plasma membrane] + IFN-gR [Plasma membrane] => IFN-g - IFN-gR complex [Plasma membrane]
   rate = 10000 * 10000 * k1
   with k1 = 4.995e-06 substance
63. re127: IFN-g - IFN-gR complex [Plasma membrane] => JAK1/JAK2 (phosphorylated) [cytoplasm]
   rate = 9000 * k1
   with k1 = 0.04999 substance
64. re128: NFAT5 [Nucleus] => IL12B [Nucleus]
   rate = 2000 * k1
   with k1 = 0.04999 substance
65. re130: NFAT5 [Nucleus] => NOS2 [Nucleus]
   rate = 2000 * k1
   with k1 = 0.04999 substance
66. re131: NFAT5 [Nucleus] => IFN-g [Nucleus]
   rate = 2000 * k1
   with k1 = 0.04999 substance
67. re132: T-bet [Nucleus] => IFN-g [Nucleus]
   rate = 500 * k1
   with k1 = 0.0999 substance
68. re135: c-Rel [Nucleus] => IL12B [Nucleus]
   rate = 500 * k1
   with k1 = 0.0999 substance
69. re136: IRF1 [Nucleus] => IL12B [Nucleus]
   rate = 500 * k1
   with k1 = 0.0999 substance
70. re137 (negative influence): GSK-3b [cytoplasm] => AP-1 [Nucleus]
   rate = 800 * 8000 / ((1000 + 8000) * (1 + 8000 / 150))
71. re138 (known transition omitted): AP-1 [Nucleus] => IL10 [Nucleus]
   rate = 800 * k2
   with k1 = 0.0999 substance, k2 = 0.04999 substance
72. re139 (known transition omitted): IL10 [Nucleus] => IL 10(mRNA) [Nucleus]
   rate = 700 * k2
   with k1 = 0.0999 substance, k2 = 0.0499 substance
73. re140 (known transition omitted): IL 10(mRNA) [Nucleus] => IL 10 [cytoplasm]
   rate = 500 * k3
   with k1 = 0.0999 substance, k2 = 0.499 substance, k3 = 0.04999 substance
74. re141 (negative influence): NFAT5 [Nucleus] => IL10 [Nucleus]
   rate = 450 * 8000 / ((1000 + 8000) * (1 + 8000 / 150))